Category: Severe Congenital Microcephaly
Organism: Homo sapiens
Source: DisGeNet, disease

Members (29):
- BUB1B, CASK, CEP63, DNM1L, DONSON, DYNC1H1, ERCC6, FOXG1, H4C4, KIF2A, KIF5C, KIFBP, MFSD2A, MIR17HG, ORC1, PLK4, PNKP, PQBP1, SIN3A, SLC2A1, STAMBP, TCF4, TRAIP, TSEN2, TSEN34, TSEN54, TUBG1, WDR62, ZC4H2